RHEA:52524: prostaglandin A1 + reduced [NADPH--hemoprotein reductase] + O2 = 20-hydroxy prostaglandin A1 + oxidized [NADPH--hemoprotein reductase] + H2O + H(+)

Left side:
- prostaglandin A1 [prostaglandin A1(1−)]: CHEBI:57398; formula C20H31O4, charge -1; SMILES CCCCC[C@H](O)/C=C/[C@H]1C=CC(=O)[C@@H]1CCCCCCC(=O)[O-]
- reduced [NADPH--hemoprotein reductase]: GENERIC:11964; reactive part FMNH2 (CHEBI:57618)
- O2 [dioxygen]: CHEBI:15379; formula O2, charge 0; SMILES O=O
Right side:
- 20-hydroxy prostaglandin A1 [20-hydroxyprostaglandin A1(1−)]: CHEBI:136663; formula C20H31O5, charge -1; SMILES O=C([O-])CCCCCC[C@H]1C(=O)C=C[C@@H]1/C=C/[C@@H](O)CCCCCO
- oxidized [NADPH--hemoprotein reductase]: GENERIC:11965; reactive part FMN (CHEBI:58210)
- H2O [water]: CHEBI:15377; formula H2O, charge 0; SMILES O
- H(+) [hydron]: CHEBI:15378; formula H, charge 1; SMILES [H+]
Reaction SMILES (left to right): CCCCC[C@H](O)/C=C/[C@H]1C=CC(=O)[C@@H]1CCCCCCC(=O)[O-].CC1=C(C)C=C2C(=C1)NC1=C(NC(=O)NC1=O)N2C[C@H](O)[C@H](O)[C@H](O)COP(=O)([O-])[O-].O=O>>O=C([O-])CCCCCC[C@H]1C(=O)C=C[C@@H]1/C=C/[C@@H](O)CCCCCO.CC1=C(C)C=C2C(=C1)/N=C1/C(=O)[N-]C(=O)N=C1N2C[C@H](O)[C@H](O)[C@H](O)COP(=O)([O-])[O-].[H]O[H].[H+]
Status: approved, chemically balanced.

Enzymes curated in Swiss-Prot (2 proteins, 1 organisms):
- Rattus norvegicus (Rat): Cyp4a12, Cytochrome P450 4A12 (P24464; physiological direction left-to-right; experimental; PMID:15618658); Cyp4f4, Cytochrome P450 4F4 (P51869; physiological direction left-to-right; experimental; PMID:9344476)

Literature: PMID:9344476
